Key signaling pathways governing tumor dormancy
Sleepyhead, deadly awakening: the dynamics of metastatic organotropism, tumor dormancy and therapeutic implications. Soumyajit Sarkar, et al. Front Oncol. 2025 Dec 01;15(NA). PMC12702767, F3

Key signaling pathways governing tumor dormancy. This schematic illustrates central molecular pathways involved in the induction and maintenance of tumor dormancy under microenvironmental cues. The ERK/p38 MAPK axis plays a pivotal role in determining whether cells enter a proliferative or dormant state. Activation of ERK1/2 via the RAS-RAF-MEK cascade promotes cell cycle progression by upregulating cyclins. In contrast, stress-induced p38 activation through MKK3/6 signaling leads to increased expression of CDK inhibitors such as p21 and p27, resulting in cell cycle arrest and promoting tumor dormancy. The PI3K/Akt/mTOR pathway, typically triggered by growth factors like TGF-β binding to their receptors, initiates a signaling cascade involving PDK1 and mTORC2 that activates Akt. Akt promotes cell growth, protein synthesis, and survival. However, under stress or hypoxic conditions, this pathway is modulated, mTOR activity decreases and autophagy is enhanced, promoting a dormant phenotype characterized by low proliferation and increased stress tolerance. Chemotherapy or irradiation can cause DNA damage, which in turn activates the p53/p21 pathway, leading to cell cycle arrest and the induction of cellular senescence, while also facilitating the release of SASP factors. Notch signaling is initiated when ligand binding induces proteolytic cleavage of the Notch receptor, releasing the Notch intracellular domain (NICD), which translocates to the nucleus to regulate target genes. Sustained Notch2 signaling may promote cellular quiescence by inducing the expression of genes involved in cell cycle arrest, contributing to the maintenance of dormancy in a context depended manner. The Wnt/β-catenin pathway plays a crucial role in regulating cell fate, proliferation, and dormancy. In the absence of Wnt ligands, β-catenin is targeted for proteasomal degradation via a destruction complex comprising Axin, APC, GSK3β, and CK1. Wnt activation inhibits this complex, allowing β-catenin stabilization and nuclear translocation, where it activates genes promoting proliferation and survival. However, low or intermittent Wnt signaling reduces β-catenin levels, leading to downregulation of key cell cycle regulators, thereby promoting cell cycle arrest and quiescence

Text mining of the figure suggests these Homo sapiens genes: ATM, GRB2, CTNNB1, MDM2, PDK1, APC, ATR, LEP
